DA biosynthesis and degradation
Complexity of dopamine metabolism. Johannes Meiser, et al. Cell Commun Signal. 2013;11:34-34. PMC3693914, Figure 2

DA biosynthesis and degradation. The major pathway for DA biosynthesis starts at tyrosine or phenylalanine which can be hydroxylated by phenylalanine hydroxylase. Tyrosine is hydroxylated to form DOPA, now bearing the catechol moiety, by BH4-dependent tyrosine hydroxylase or alternatively by tyrosinase. Decarboxylation of DOPA by AADC leads then to DA. In another pathway for DA synthesis AADC action occurs before the hydroxylation at the aromatic ring. Tyramine is then oxidized by Cyp2D. Besides being a neurotransmitter itself, DA is also the precursor of epinephrine and norepinephrine. DA degradation is performed by COMT, MAO, ADH, ALDH and AR in variable order leading to DOPAC and HVA as the main endproducts. Phenolsulfotransferases and uridine diphosphoglucuronosyltransferases catalyze conjugation reactions with phosphate and glucuronic acid respectively. The relative contributions of the different enzymes are strongly species-, tissue- and celltype-dependent. The depicted reactions may occur in distinct compartments.

Automatic matches of the figure's words to Homo sapiens gene names (unchecked): TH, COMT, AR
